propionate 3-nitronate (cpd37533) in ModelSEED biochemistry

formula C3H4NO4, charge -1; SMILES O=C([O-])CC[N+](=O)[O-]; InChIKey WBLZUCOIBUDNBV-UHFFFAOYSA-M

Synonyms: 3-[hydroxy(oxido)-lambda(5)-azanylidene]propanoate

ChEBI 136067

Consumed in:
- H2O + O2 + propionate 3-nitronate <=> H2O2 + Nitrite + 3-Oxopropanoate (rxn49473)
- H2O + 3 O2 + 3 propionate 3-nitronate => H2O2 + 2 H+ + Nitrite + 3 3-Oxopropanoate + 2 Nitrate (rxn54275)